Peroxisome biogenesis disorder
Organism: Homo sapiens
Source: UniProt keyword, keyword

Members (15):
PEX1, PEX10, PEX11B, PEX12, PEX13, PEX14, PEX16, PEX19, PEX2, PEX26, PEX3, PEX5, PEX6, PEX7, PHYH